Caption: Predicted model of the P. aeruginosa kynurenine pathway and its relationship to PQS synthesis. In this model, anthranilate for PQS synthesis is provided by either tryptophan degradation or the PhnAB anthranilate synthase depending on environmental conditions. The PA numbers indicate the position of genes in the strain PAO1 genome sequence provided at www.pseudomonas.com.
Paper: Two Distinct Pathways Supply Anthranilate as a Precursor of the Pseudomonas Quinolone Signal . John M. Farrow, et al. J Bacteriol. 2007 May;189(9):3425-3433. PMC1855905, F1
Pathway figure: Predicted model of the P
